Ubiquinone biosynthesis in Rickettsia africae (strain ESF-5)

Class: Cofactor biosynthesis

Member: Ubiquinone/menaquinone biosynthesis C-methyltransferase UbiE, gene ubiE (RAF_ORF0941), UniProt C3PLF4, EC 2.1.1.163, 2.1.1.201
  a 2-demethylmenaquinol + S-adenosyl-L-methionine = a menaquinol + S-adenosyl-L-homocysteine + H(+) [RHEA:42640]
  a 2-methoxy-6-(all-trans-polyprenyl)benzene-1,4-diol + S-adenosyl-L-methionine = a 5-methoxy-2-methyl-3-(all-trans-polyprenyl)benzene-1,4-diol + S-adenosyl-L-homocysteine + H(+) [RHEA:28286]
  Function: Methyltransferase required for the conversion of demethylmenaquinol (DMKH2) to menaquinol (MKH2) and the conversion of 2-polyprenyl-6-methoxy-1,4-benzoquinol (DDMQH2) to 2-polyprenyl-3-methyl-6-methoxy-1,4-benzoquinol (DMQH2).
  Evidence for the pathway: by sequence model
